Kinetic measurements of one enzymatic reaction
Escherichia coli: pantothenate kinase (EC 2.7.1.33). Source: The antibiotic activity of N-pentylpantothenamide results from its conversion to ethyldethia-coenzyme a, a coenzyme a antimetabolite (PMID 12372838).
  forward direction; rate law Michaelis-Menten; pH 7.6, 25 °C; concentration(unknown compound) 0.01 mg/ml, Km(N-Pentylpantothenamide) 1.71e-05 ± 3.6e-06 M, concentration(N-Pentylpantothenamide) 1e-05 to 0.00016 M, kcat 1.18 ± 0.07 s^-1, kcat/Km(N-Pentylpantothenamide) 6.92e+04 ± 1.5e+04 M^-1 s^-1, concentration(ATP) 0.0015 M
Escherichia coli: pantothenate kinase (EC 2.7.1.33), coaA (P0A6I3). Source: The structure of the pantothenate kinase.ADP.pantothenate ternary complex reveals the relationship between the binding sites for substrate, allosteric regulator, and antimetabolites (PMID 15136582).
  forward direction; rate law Sequential ordered; recombinant; pH 7.5, 37 °C; concentration(ATP) 0.00025 M, concentration(unknown compound) 0.0025 mg/ml, Km(N-Pentylpantothenamide) 0.00014 M
Staphylococcus aureus: pantothenate kinase (EC 2.7.1.33), coaW (Q2FWC7). Source: A pantothenate kinase from Staphylococcus aureus refractory to feedback regulation by coenzyme A (PMID 15548531).
  forward direction; recombinant; pH 7.5, 37 °C; concentration(N-Pentylpantothenamide) 6.3e-07 to 2e-05 M, Km(N-Pentylpantothenamide) 3e-06 M, kcat 0.15 s^-1, concentration(ATP) 0.00025 M, kcat/Km(N-Pentylpantothenamide) 5e+04 M^-1 s^-1

Reaction: ATP + N-Pentylpantothenamide <-> ADP + N-Pentylpantothenamide 4-phosphate (SABIO-RK)